Pathway figure: COL1A2, AKT3 genes, and related signaling pathway in the pathology of congenital talipes equinovarus
Paper: Regulation of COL1A2, AKT3 genes, and related signaling pathway in the pathology of congenital talipes equinovarus. Ningqing Wang, et al. Front Pediatr. 2022;10:890109. PMC9355787, F1
Automatic matches of the figure's words to Homo sapiens gene names (unchecked): GSK3B, AKT3, MTOR, COL1A2

Caption: Schematic diagram of the molecular pathway of COL1A2 and AKT3 might be involved in the pathogenicity of congenital talipes equinovarus (CTEV).
